Type: synthetic organic

Targets:
1. β3-adrenoceptor [ADRB3] (agonist, partial agonist; pKd 8.4-8.7; human; PMID 24183974)
2. β3-adrenoceptor [Adrb3] (agonist, partial agonist; pKd 7.7; rat; PMID 24183974)
3. β3-adrenoceptor [ADRB3] (antagonist; pKd 8.7; human; PMID 24183974)

Ligand: [3H]L748337